Protein: HNRNPA1 (heterogeneous nuclear ribonucleoprotein A1)
Species: Homo sapiens
Database: PhosphoSitePlus regulatory sites
Protein type: Nuclear export; RNA splicing; RNA-binding; Spliceosome
UniProt: P09651

Modified sites with a known effect (7):
- K3 ubiquitylation: _____MSkSESPKEP | function: molecular association, regulation | process: RNA splicing, induced | other binding: DNA (induced) | PMID 28024152
- S4 phosphorylation: ____MSKsESPKEPE | function: sumoylation; molecular association, regulation; intracellular localization | process: apoptosis, inhibited; translation, induced | protein binding: 14-3-3 sigma (induced); 14-3-3 theta (induced) | other binding: RNA (induced) | note: interaction with BCL-XL and XIAP mRNA and regulation of their translation; nuclear import/export | PMID 25324306
- S6 phosphorylation: __MSKSEsPKEPEQL | function: sumoylation; molecular association, regulation; intracellular localization | process: RNA splicing, induced; cell growth, induced; apoptosis, inhibited; translation, induced | protein binding: 14-3-3 sigma (induced); 14-3-3 theta (induced) | other binding: RNA (induced) | note: interaction with BCL-XL and XIAP mRNA and regulation of their translation; nuclear import/export; glycolysis | PMID 25324306; 29344170
- K113 sumoylation: KIFVGGIkEDTEEHH | domain RRM_1 | function: sumoylation; molecular association, regulation | process: carcinogenesis, induced | protein binding: LRSAM1 (induced) | note: SUMOylation induced extracellular vesicle-packaged-hnRNPA1 promoting lymphangiogenesis and LN metastasis; ELNAT1 was packaged into BCa cell?secreted EVs by UBC9-induced sumoylation,  EV-mediated ELNAT1?induced LN metastasis | PMID 33661764; 35579947
- S199 phosphorylation: SQRGRSGsGNFGGGR | function: molecular association, regulation; activity, inhibited | process: cell cycle regulation; carcinogenesis, inhibited; cell differentiation, induced; cell growth, inhibited; translation, inhibited | protein binding: CHIP (induced); FOXP3 (induced) | PMID 18562319; 21454539; 34080184
- R218 dimethylation: GGNDNFGrGGNFSGR | function: molecular association, regulation | protein binding: Ebp1 (induced); CCND1 (induced) | PMID 31473880
- R225 dimethylation: RGGNFSGrGGFGGSR | function: molecular association, regulation | protein binding: Ebp1 (induced); CCND1 (induced) | PMID 31473880
